Reaction: beta-D-fructopyranose [side 1] = beta-D-fructopyranose [side 2]
Mass and charge balanced. Transport between compartments.

The same reaction in each source database:
- ModelSEED: beta-D-fructopyranose [outside] = beta-D-fructopyranose [inside]

Names: TRANS-RXNAVI-26433.ce.brachyexp.CPD-10726_CPD-10726

Source identifiers: ModelSEED rxn29393
MetaNetX MNXR178729
